MNXR151748: Uptake of Rtotal by enterocytes

Reaction: diphosphate (MNXM11) [side 1] + Rtotalcoa c (MNXM4801) [side 1] + AMP (MNXM728294) [side 1] = ATP (MNXM3) [side 1] + CoA (MNXM727276) [side 1] + Rtotal c (MNXM739608) [side 2]
Not balanced or not checked. Transport between compartments.
Compounds:
- diphosphate (MNXM11; chebi:33019), HO7P2, charge -3, SMILES [H]OP(=O)([O-])OP(=O)([O-])[O-]
- Rtotalcoa c (MNXM4801; biggM:Rtotalcoa), C22H31N7O17P3S*, charge -4, SMILES [*]C(=O)SCCNC(=O)CCNC(=O)[C@H](O)C(C)(C)COP(=O)([O-])OP(=O)([O-])OC[C@H]1O[C@@H](N2C=NC3=C2N=CN=C3N)[C@H](O)[C@@H]1OP(=O)([O-])[O-]
- AMP (MNXM728294; chebi:456215), C10H12N5O7P, charge -2, SMILES NC1=NC=NC2=C1N=CN2[C@@H]1O[C@H](COP(=O)([O-])[O-])[C@@H](O)[C@H]1O
- ATP (MNXM3; chebi:30616), C10H12N5O13P3, charge -4, SMILES NC1=NC=NC2=C1N=CN2[C@@H]1O[C@H](COP(=O)([O-])OP(=O)([O-])OP(=O)([O-])[O-])[C@@H](O)[C@H]1O
- CoA (MNXM727276; chebi:57287), C21H32N7O16P3S, charge -4, SMILES CC(C)(COP(=O)([O-])OP(=O)([O-])OC[C@H]1O[C@@H](N2C=NC3=C2N=CN=C3N)[C@H](O)[C@@H]1OP(=O)([O-])[O-])[C@@H](O)C(=O)NCCC(=O)NCCS
- Rtotal c (MNXM739608; biggM:Rtotal), CO2*, charge -1, SMILES [*]C(=O)[O-]

The same reaction in each source database:
- BiGG RTOTALFATPc (Uptake of Rtotal by enterocytes): AMP C10H12N5O7P [cytosol] + Diphosphate [cytosol] + Rtotalcoa c [cytosol] = ATP C10H12N5O13P3 [cytosol] + Coenzyme A [cytosol] + Rtotal c [extracellular]
